Organism: Homo sapiens

Regulation collected from pathway and interaction resources:
1. Signalling regulators without a cited paper, each inhibits [this gene product]: PPP2R3B [KEGG]
2. Signalling regulators without a cited paper, each activates [this gene product]: PRKACA [KEGG]
3. GATA5 (Transcription factor GATA-5) induces transcription of [this gene product] [ExTRI, NTNU.Curated; PMID 9119112]
4. HMGB2 (High mobility group protein B2) induces transcription of [this gene product] [ExTRI, NTNU.Curated; PMID 9099875]
5. Transcription factors without a cited paper, each induces transcription of [this gene product]: SP1 [ORegAnno, RegNetwork, TRED, DoRothEA confidence A]
6. Binding partners, no direction known: [this gene product] [HINT, HPRD; PMID 12732641, 21920370]; TNNI1 [BioGRID, HINT, HPRD, HuRI, IntAct, Lit-BM-17; PMID 12044157, 18092822, 15542288, 21988832, 32296183]; TNNI2 [BioGRID, HINT, HPRD; PMID 7103951, 24333682, 33961781]; TNNI3 [BioGRID, HINT, HPRD, IntAct, KEGG, Lit-BM-17; PMID 12060657, 12122471, 12939162, 15049709, 15134451, 7957210, 10387074, 11904166, 12732641, 12840750, 16302972, 18986304, 19472326, 20116385, 20801130, 25996354, 29997244, 31919429, 32521240, 33961781, 9346285, 9560191]; TNNT2 [HINT, HPRD, KEGG, Lit-BM-17, SPIKE; PMID 12840750, 15542288, 31919429, 32521240, 9219516, 9560191, 16189514]; TPM1 [HINT, KEGG; PMID 31919429, 32521240]

Intercellular roles and location: intracellular

Target: TNNC1
Identifier: P63316
Protein name: Troponin C, slow skeletal and cardiac muscles